IMP biosynthesis via salvage pathway in Methanothrix thermoacetophila (strain DSM 6194 / JCM 14653 / NBRC 101360 / PT) (Methanosaeta thermophila)

Class: Purine metabolism

Sub-pathway: IMP from hypoxanthine
Step 1 of 1: Hypoxanthine/guanine phosphoribosyltransferase, gene hpt (Mthe_1111), UniProt A0B870, EC 2.4.2.8
  IMP + diphosphate = hypoxanthine + 5-phospho-alpha-D-ribose 1-diphosphate [RHEA:17973]
  GMP + diphosphate = guanine + 5-phospho-alpha-D-ribose 1-diphosphate [RHEA:25424]
  Location: Cytoplasm
  Function: Catalyzes a salvage reaction resulting in the formation of IMP that is energically less costly than de novo synthesis.
  Evidence for the pathway: by sequence model
